Pathway figure: Differentially expressed genes in the estrogen receptor signaling pathway
Paper: Genomewide RNA expression profiling in lung identifies distinct signatures in idiopathic pulmonary arterial hypertension and secondary pulmonary hypertension. Revathi Rajkumar, et al. Am J Physiol Heart Circ Physiol. 2010 Apr;298(4):H1235-H1248. PMC2853417, Fig. 7
Automatic matches of the figure's words to Homo sapiens gene names (unchecked): PELP1, TBP, NR0B2, CARM1, HDAC3, DDX5, IGFBP1

Caption: Differentially expressed genes in the estrogen receptor signaling pathway. Green indicates downregulation, red indicates upregulation, and color intensity is proportional to fold change. Bold typeface represents genes differentially expressed in PAH samples relative to normal controls (q ≤ 5%). Red diamonds indicate genes differentially expressed in PAH samples relative to both normal controls and PH secondary to IPF (q ≤ 5%). ACTR (synonym NCOA3), nuclear receptor coactivator 3; BRG1, SWI/SNF related, matrix associated, actin-dependent regulator of chromatin, subfamily a, member 4; CARM1, coactivator-associated arginine methyltransferase 1; CTBP, COOH-terminal binding protein; DAX1 (synonym NR0B1), nuclear receptor subfamily 0, group B, member 1; DDX5, DEAD (Asp-Glu-Ala-Asp) box polypeptide 5; Erα, estrogen receptor 1; Erβ, estrogen receptor 2 (ER-β); G6PC, glucose-6-phosphatase, catalytic subunit; GRIP-1, nuclear receptor coactivator 2; HDAC3, histone deacetylase 3; IGFBP1, insulin-like growth factor binding protein 1; NCOR1, nuclear receptor corepressor 1; NR0B2, nuclear receptor subfamily 0, group B, member 2; PCAF, K (lysine) acetyltransferase 2B; PELP1, proline, glutamate, and leucine rich protein 1; PEPCK, phosphoenolpyruvate carboxykinase; PGC1, peroxisome proliferator-activated receptor-γ, coactivator 1α; REA, prohibitin 2; RIP140, nuclear receptor interacting protein 1; RTA (synonym RBM9), RNA binding motif protein 9; SHARP, spen homolog, transcriptional regulator (Drosophila); SMRT, nuclear receptor corepressor 2; SRA, steroid receptor RNA activator 1; PGR, progesterone receptor; TAF, TAF2 RNA polymerase II, TATA box binding protein-associated factor; TFIIA, general transcription factor IIA; TFIIH, general transcription factor IIA; TRAP/Media, transformation/transcription domain-associated protein.
